Organism: Homo sapiens

Regulation collected from pathway and interaction resources:
- AR (Androgen receptor) regulates transcription of [this gene product] [HTRIdb; PMID 20610535]
- E2F4 (Transcription factor E2F4) regulates transcription of [this gene product] [HTRIdb; PMID 17531812]

Intercellular roles and location: intracellular, transmembrane

Target: GSDMA
Identifier: Q96QA5
Protein name: Gasdermin-A